MNXR186156: reaction in the MetaNetX namespace

Reaction: calycosin + Reduced flavin + O2 = pseudobaptigenin + Flavin + 2 H2O
Not balanced or not checked.

The same reaction in each source database:
- ModelSEED rxn45189: O2 + Calycosin + Reduced flavin = 2 H2O + H+ + Pseudobaptigenin + Flavin
